Gene regulation by EGR1 in ABC DLBCL
EGR1 addiction in diffuse large B cell lymphoma. Shuichi Kimpara, et al. Mol Cancer Res. ;19(8):1258-1269. PMC8349889, F7

In ABC DLBCL, higher EGR1 expression is due to JAK1 through targeting the histone H3 and chronic activation of BCR signaling. Based on our EGR1 ChIP-seq and RNA-seq analyses, EGR1 upregulates gene expression in multiple oncogenic pathways such as MYC and E2F while damping the type I interferon pathway genes. In particular, EGR1 genomic occupancy largely overlaps that of BRD4, likely through inducing CBP/p300 expression and H3K27 acetylation. JQ1 is a BRD4 inhibitor and mithramycin is an EGR1 inhibitor. Lenalidomide is an inducer of the type I interferon signaling pathway.

Possible Homo sapiens genes, matched automatically to the figure's text: JAK1, EGR1, MYC, SYK, BTK, BCR, BRD4, IRF7, NAB2, TYK2, STAT1
Possible Mus musculus genes, matched automatically to the figure's text: Jak1, Egr1, Myc, Syk, Btk, Bcr, Brd4, Irf7, Nab2, Tyk2, Stat1
